RHEA:28863: lactose(in) + H(+)(out) = lactose(out) + H(+)(in)

Left side:
- lactose (inside): CHEBI:17716; formula C12H22O11, charge 0; SMILES OC[C@H]1O[C@@H](O[C@H]2[C@H](O)[C@@H](O)C(O)O[C@@H]2CO)[C@H](O)[C@@H](O)[C@H]1O
- H(+) [hydron] (outside): CHEBI:15378; formula H, charge 1; SMILES [H+]
Right side:
- lactose (outside): CHEBI:17716; formula C12H22O11, charge 0; SMILES OC[C@H]1O[C@@H](O[C@H]2[C@H](O)[C@@H](O)C(O)O[C@@H]2CO)[C@H](O)[C@@H](O)[C@H]1O
- H(+) [hydron] (inside): CHEBI:15378; formula H, charge 1; SMILES [H+]
Reaction SMILES (left to right): OC[C@H]1O[C@@H](O[C@H]2[C@H](O)[C@@H](O)C(O)O[C@@H]2CO)[C@H](O)[C@@H](O)[C@H]1O.[H+]>>OC[C@H]1O[C@@H](O[C@H]2[C@H](O)[C@@H](O)C(O)O[C@@H]2CO)[C@H](O)[C@@H](O)[C@H]1O.[H+]
Status: approved, transport across a membrane, chemically balanced.
Cross-references: EcoCyc TRANS-RXN-82; MetaCyc TRANS-RXN-82

Literature: PMID:10438463
